Candidate Homo sapiens genes, from OCR of the figure and alias matching: MIR484, KATNB1, F11R, TSTD1, MIR3122, MIR4428, SERPINF1, GSK3A, GSK3B, WNT1, WNT2, WNT2B, WNT3, WNT3A, WNT4, WNT6, WNT7A, WNT7B, WNT8A, WNT8B, WNT9A, WNT9B, WNT10A, WNT10B, WNT11, WNT16, WNT5A, WNT5B, MIR29C

Caption: Potential exosomal diagnostic biomarkers in mood disorders. Proteins and miRNAs associated with neuroactivity, as well as miRNAs associated with PI3K/AKT, fatty acid metabolism, cell adhesion, and the Wnt signaling pathway, have been detected in patients with depression. Note: Light green boxes represent exosomal biomarkers; red font represents increased expression; green font represents decreased expression. miR: microRNA/miRNA; SERPINF1: serpin family F member 1; PI3K: phosphatidylinositide 3-kinase; AKT: serine/threonine kinase; GSK-3: glycogen synthase kinase-3
Paper: Exosomes in the Diagnosis of Neuropsychiatric Diseases: A Review. Song Wu, et al. Biology (Basel). 2024 Jun;13(6). PMC11200774, F3
Pathway figure: Exosomal diagnostic biomarkers in mood disorders
